MNXR177760: RXN0-723.c

Reaction: CTP + Reduced-flavodoxins = Oxidized-flavodoxins + dCTP + H2O
Not balanced or not checked.

The same reaction in each source database:
- ModelSEED rxn26471 (RXN0-723.c): CTP + 2 H+ + Reduced-flavodoxins = H2O + dCTP + Oxidized-flavodoxins
